Reaction: S-Adenosyl-L-methionine + beta-Keto-L-tyrosyl-[pcp] <-> S-Adenosyl-L-homocysteine + 3-Methyl-beta-keto-L-tyrosyl-[pcp] (SABIO-RK)